Regulon: NiaR regulon
Organism: Dorea longicatena DSM 13814
Source: RegPrecise 3
Regulator type: Transcription factor
Regulation mode: repressor
Size: 4 genes in 2 operons
Method: comparative genomics reconstruction; positions are relative to the first gene's start codon
Biological process: NAD biosynthesis
Effector: Niacin
Regulator family: NiaR
Regulator locus tag: DORLON_01087
Regulog: NiaR - Clostridia-3

Regulated operons:
Operon nadB-nadC-niaR
  Site: AACAATTGTCTTGTCACATGTA at -123 (score 6.1)
  nadB (DORLON_01089): L-aspartate oxidase (EC 1.4.3.16)
  nadC (DORLON_01088): Quinolinate phosphoribosyltransferase [decarboxylating] (EC 2.4.2.19)
  niaR (DORLON_01087): NAD biosynthesis transcription regulator, HTH_11 family
Operon niaY
  Site: GACATGTGACAAGACACATGTA at -98 (score 6.4)
  niaY (DORLON_02159): Predicted nicotinate-regulated transporter NiaY
